ADORA2A (adenosine A2a receptor)
Signalling relations curated in SPIKE. Organism: Homo sapiens.

Member of: Rhodopsin-alpha (family)
Upstream: EPAS1/ARNT regulates (effect not stated) ADORA2A by transcription regulation [Ahmad 2009, PMID 19541651]
Interacts with: ADORA2A [PMID 18675812]; ADORA2A [PMID 18675812]; ACTN1 (IP) [PMID 12837758, 16713569]; NAMPT (Y2H) [PMID 18486613]; ACTN4 (IP) [PMID 12837758, 16713569]; ACTN2 (IP) [PMID 12837758, 16713569]; ACTN3 (Y2H) [PMID 12837758]; ADA (IP) [PMID 16189514]